Pattern diagram
Obesity-induced elevated palmitic acid promotes inflammation and glucose metabolism disorders through GPRs/NF-κB/KLF7 pathway. Tongtong Qiu, et al. Nutr Diabetes. 2022;12:23. PMC9021212, F7

Obesity-induced elevated palmitic acid can activate GPRs/NF-κB signaling pathway in liver and adipose tissue, up-regulate the expression of KLF7, and ultimately lead to glucose metabolism disorders.
